CDV3 (Homo sapiens): relations recorded in Comparative Toxicogenomics Database
This database curates links between chemicals and genes. Its gene-to-gene pairs are inferred by rule, often only because both genes are linked to the same chemical, so the cited papers may not show a direct effect.

CDV3 has its expression controlled by INS [PMID 28628672]; NOG [PMID 27188386].
CDV3 is affected by 17beta-estradiol [PMID 19167446, 19619570, 23019147]; 2,3,7,8-tetrachlorodibenzodioxine [PMID 19619570]; 3-isobutyl-1-methyl-7H-xanthine [PMID 28628672]; 4,4'-sulfonyldiphenol [PMID 28628672, 31601247, 34186270]; Arsenic Trioxide [PMID 17258074]; Bisphenol B [PMID 34186270]; CGP 52608 [PMID 28238834]; FR900359 [PMID 37730182]; Resveratrol [PMID 19167446]; aflatoxin B1 [PMID 27153756]; arsenite(3-) [PMID 22959463]; benzo[a]pyrene [PMID 27901495]; bisphenol A [PMID 25181051, 29275510, 30903817, 34186270, 37567409]; bisphenol F [PMID 28628672]; caffeine [PMID 35688186]; cannabidiol [PMID 27918106]; cisplatin [PMID 27392435, 27594783]; copper(II) sulfate [PMID 19549813]; cosmetic [PMID 33325755]; coumestrol [PMID 19167446]; crocidolite asbestos [PMID 29523930]; cyclosporin A [PMID 20106945, 25562108]; dexamethasone [PMID 28628672]; dorsomorphin [PMID 27188386]; doxorubicin [PMID 29803840].
CDV3 is affected by entinostat [PMID 27188386]; ethyl methanesulfonate [PMID 23649840]; flame retardant [PMID 33325755]; formaldehyde [PMID 23649840]; indometacin [PMID 28628672]; ivermectin [PMID 32959892]; methyl methanesulfonate [PMID 23649840]; methylmercury chloride [PMID 28001369]; ozone [PMID 35430440]; paracetamol [PMID 22230336]; perfluorooctanoic acid [PMID 22609092, 33325755]; phenobarbital [PMID 19159669]; phytoestrogen [PMID 33325755]; plasticiser [PMID 33325755]; ribonucleotide; sunitinib [PMID 31533062]; trichostatin A [PMID 28542535]; valproic acid [PMID 17292431, 25979313]; zoledronic acid [PMID 20977926].
CDV3 is in a complex with RORA.